The Sulfate Permease (SulP) Family (TC 2.A.53)

Transporter Classification Database family. Class 2: Electrochemical Potential-driven Transporters; subclass 2.A: Porters (uniporters, symporters, antiporters). Superfamily: APC Superfamily. 66 transport systems.

2.A.53.1.1  High-affinity sulfate permease Yeast Sulfate permease of Saccharomyces cerevisiae
  Substrates: sulfate
  Protein: SUL1 (P38359) - Sulfate permease 1 - Saccharomyces cerevisiae (strain ATCC 204508 / S288c) (Baker's yeast) - 8 TMS - Membrane / Multi-pass membrane protein
  PMIDs: 7616962, 7813418, 17322287, 7677785, 9055073
  Pfam: PF01740, PF00916

2.A.53.1.2  Sulfate permease II Fungi Sulfate permease of Neurospora crassa
  Substrates: sulfate
  Protein: cys-14 (P23622) - Sulfate permease 2 - Neurospora crassa (strain ATCC 24698 / 74-OR23-1A / CBS 708.71 / DSM 1257 / FGSC 987) - 13 TMS - Membrane / Multi-pass membrane protein
  PMIDs: 1825178, 12655011, 12712197, 8140616
  Pfam: PF01740, PF00916

2.A.53.1.3  The molybdate (high affinity)/Sulfate (lower affinity) transporter, ShsT1 (Fitzpatrick et al., 2008).Plants ShsT1 of Stylosanthes hamata (P53391)
  Substrates: sulfate, molybdate
  Protein: ST1 (P53391) - High affinity sulfate transporter 1 - Stylosanthes hamata (Caribbean stylo) - 13 TMS - Membrane / Multi-pass membrane protein
  PMIDs: 7568135
  Pfam: PF01740, PF00916

2.A.53.1.4  Low-affinity sulfate:H+ symporter, Sut3 Plants Low-affinity sulfate transporter3, Sut3 of Stylosanthes hamata
  Substrates: hydron, sulfate
  Protein: ST3 (P53393) - Low affinity sulfate transporter 3 - Stylosanthes hamata (Caribbean stylo) - 12 TMS - Membrane / Multi-pass membrane protein
  PMIDs: 7568135
  Pfam: PF01740, PF00916

2.A.53.1.5  Early Nodulin 70, Nod70 Plants Nod70 of Glycine max
  Protein: Q02920 - Early nodulin-70 - Glycine max (Soybean) (Glycine hispida) - 14 TMS - Membrane / Multi-pass membrane protein
  PMIDs: 7683079, 8140616
  Pfam: PF00916

2.A.53.1.6  The sulfate transporter, Sultr1.2 with C-terminal STAS domain that is required both for activity and biogenesis/stability (Shibagaki and Grossman, 2006)PlantsSultr1.2 of Arabidopsis thaliana (Q9MAX3)
  Substrates: sulfate
  Protein: SULTR1 (Q9MAX3) - Sulfate transporter 1.2 - Arabidopsis thaliana (Mouse-ear cress) - 10 TMS - Membrane / Multi-pass membrane protein
  PMIDs: 11846879, 11130712, 11846880
  Pfam: PF01740, PF00916

2.A.53.1.7  High affinity sulfate transporter, Sultr1.1 regulated differently from Sultr1.2 (2.A.53.1.6) (Rouached et al., 2008)PlantSultr1.1 of Arabidopsis thaliana (Q9SAY1)
  Substrates: sulfate
  Protein: SULTR1 (Q9SAY1) - Sulfate transporter 1.1 - Arabidopsis thaliana (Mouse-ear cress) - 11 TMS - Membrane / Multi-pass membrane protein
  PMIDs: 10929111, 10854860, 10617198, 11846879
  Pfam: PF01740, PF00916

2.A.53.1.8  The protein sulfate symporter, SulP
  Example: SulP of Chlamydomonas reinhardtii (A8J6J0) [Algae]
  Substrates: hydron, sulfate
  Protein: SULTR2 (A8J6J0) - Proton/sulfate cotransporter 2 - Chlamydomonas reinhardtii (Chlamydomonas smithii) - 14 TMS - Membrane / Multi-pass membrane protein
  PMIDs: 17932292
  Pfam: PF01740, PF00916

2.A.53.1.9  Slc26a11 Cl-/oxalate or sulfate (but not bicarbonate) exchanger (Stewart et al., 2011).
  Example: Slc26a11 of Cavia porcellus (G3C7W6) [Eukaryota, Metazoa]
  Substrates: chloride, oxalate(2-), sulfate
  Protein: Slc26a11 (G3C7W6) - Sodium-independent sulfate anion transporter - Cavia porcellus (Guinea pig) - 11 TMS
  PMIDs: 21593449
  Pfam: PF01740, PF00916

2.A.53.1.10  solute carrier family 26, member 11
  Example: SLC26A11 of Homo sapiens [Eukaryota, Metazoa]
  Protein: SLC26A11 (Q86WA9) - Sodium-independent sulfate anion transporter - Homo sapiens (Human) - 10 TMS - Cell membrane / Multi-pass membrane protein
  PMIDs: 12626430, 14702039, 16303743, 15489334, 11087667, 17897319, 20957757
  Pfam: PF01740, PF00916

2.A.53.1.11  Putative sulfate transporter YPR003C
  Example: YPR003C of Saccharomyces cerevisiae [Eukaryota, Fungi]
  Substrates: sulfate
  Protein: YPR003C (P53394) - Putative sulfate transporter YPR003C - Saccharomyces cerevisiae (strain ATCC 204508 / S288c) (Baker's yeast) - 10 TMS - Endoplasmic reticulum membrane / Multi-pass membrane protein
  PMIDs: 9169875, 14562095, 16847258
  Pfam: PF01740, PF00916

2.A.53.1.12  Symbiotic sulfate transporter-1, SST1 of 645 aas. Expressed only in the symbiosome membrane of rhizobial nodules; transports sulfate from the plant cell cytoplasm to the intracellular rhizobia, where the nutrient is essential for protein and cofactor synthesis, including nitrogenase biosynthesis (Krusell et al. 2005).
  Example: SST1 of Lotus japonicus (Lotus corniculatus var. japonicus) [Eukaryota, Viridiplantae]
  Substrates: sulfate
  Protein: Q0P7I2 - Sst1 protein - Lotus japonicus - 11 TMS

2.A.53.1.13  High affinity sulfate transporter, SUL-2/SUL2/SEL2, of 893 aas and 10 - 12 TMSs. May be a "transceptor", combining transport and receptor functions (Diallinas 2017).
  Example: SUL-2 of Saccharomyces cerevisiae [Eukaryota, Fungi]
  Protein: SUL2 (Q12325) - Sulfate permease 2 - Saccharomyces cerevisiae (strain ATCC 204508 / S288c) (Baker's yeast) - 10 TMS - Membrane / Multi-pass membrane protein

2.A.53.1.14  Sulfate transporter 4:1, chloroplastic, SULTR4;1, MSH12.1, of 685 aas and 13 - 15 TMSs. It is a H+/sulfate cotransporter that may play a role in the regulation of sulfate assimilation. The structure of AtSULTR4;1, in complex with SO42- at an overall resolution of 2.8 Å has been determined (Wang et al. 2021). AtSULTR4;1 forms a homodimer and has a structural fold typical of the SLC26 family of anion transporters. The bound SO42- is coordinated by side-chain hydroxyls and backbone amides, and further stabilized electrostatically by the conserved Arg393 and two helix dipoles. Proton and SO42- are co-transported, and a proton gradient significantly enhances SO42- transport. Glu347, which is ~7 Å from the bound SO42-, is required for H+-driven transport. The cytosolic STAS domain interacts with the transmembrane domains, and deletion of the STAS domain, or mutations at the interface, compromise dimer formation and reduces SO42- transport, suggesting a regulatory function of the STAS domain (Wang et al. 2021).
  Example: Eukaryota Viridiplantae, Streptophyta SULTR4;1 of Arabidopsis thaliana (Mouse-ear cress)
  Substrates: sulfate
  Protein: SULTR4 (Q9FY46) - Sulfate transporter 4.1, chloroplastic - Arabidopsis thaliana (Mouse-ear cress) - 13 TMS - Plastid / Multi-pass membrane protein

2.A.53.1.15  Sulfate transporter 3.1 of 658 aas and 14 putative TMSs in a probable 6 + 2 + 6 TMS arrangement. High expression levels of GmSULTR3;1a (soy bean) in the roots, stems, and leaves was induced by a sulfur deficiency, and GmSULTR3;1a improved salt tolerance. GmSULTR3;1a-overexpressing soybean hairy roots had higher SO42-, GSH, and methionine (Met) contents compared with the wild-type (WT) plant (Zhou et al. 2024).
  Example: Eukaryota Viridiplantae, Streptophyta Sultr3.1 of Oryza sativa, Japonica Group
  Substrates: sulfate
  Protein: XP_015613399.1 - sulfate transporter 3.1 - Oryza sativa Japonica Group - 13 TMS

2.A.53.1.16  Probabe phosphate transporter, SPDT, of 670 aas and 12 - 16 TMSs. The transporter gene (Os06g0143700) product probably transports phosphate, possibly instead of or in addition to sulfate (Yamaji et al. 2017). The expression of SPDT in the shoot basal region was highly upregulated by phosphate-deficiency, but not by sulfate-deficiency. Fulvic acid increase the expression of several phosphate transporter genes in rice (Lv et al. 2024).
  Example: Eukaryota Viridiplantae, Streptophyta SPDT of Oryza sativa subsp. japonica (Rice)
  Substrates: phosphate(3-)
  Protein: Q5VQ79 - Os06g0143700 protein - Oryza sativa subsp. japonica (Rice) - 12 TMS - Membrane / Multi-pass membrane protein

2.A.53.1.17  
  Substrates: hydrogen sulfide, selane
  Protein: WZN25724.1

2.A.53.2.1  Sulfate/anion transporter (diastrophic dysplasia protein) (SLC26A2) Animals Sulfate/anion transporter of Homo sapiens
  Substrates: chloride, sulfate, hydroxide
  Protein: SLC26A2 (P50443) - Sulfate transporter - Homo sapiens (Human) - 11 TMS - Membrane / Multi-pass membrane protein
  OMIM: 222600, 226900, 256050, 600972, 606718
  PMIDs: 7923357, 14702039, 15372022, 15489334, 17974005, 17081983, 18669648, 8528239, 8571951, 10466420, 12966518, 21922596
  Pfam: PF01740, PF00916

2.A.53.2.2  Canicular sulfate:HCO3- antiporter (Slc26a1)
  Example: Sulfate transporter 1 of Rattus norvegicus [Animals]
  Substrates: hydrogencarbonate, sulfate
  Protein: Slc26a1 (P45380) - Sulfate anion transporter 1 - Rattus norvegicus (Rat) - 10 TMS - Membrane / Multi-pass membrane protein
  PMIDs: 8300633
  Pfam: PF01740, PF00916

2.A.53.2.3  Intestinal down-regulated in adenoma (DRA) protein; HCO3-/Cl- antiporter, SLC26a3 (responsible for congenital chloride-losing diarrhea in humans) (Schweinfest et al., 2006). DRA has 12 putative TMSs and a C-terminal STAS domain required for function and activation of CFTR by DRA (Dorwart et al., 2008). Catalyzes 2Cl-/1HCO3- antiport, Cl-/OH- exchange and sulfate transport (Shcheynikov et al., 2006; Moseley et al., 1999).
  Example: DRA of Mus musculus [Animals]
  Substrates: chloride, hydrogencarbonate
  Protein: Slc26a3 (Q9WVC8) - Chloride anion exchanger - Mus musculus (Mouse) - 14 TMS - Membrane / Multi-pass membrane protein
  Structures: 5DOW
  PMIDs: 10428871, 15489334
  Pfam: PF01740, PF00916

2.A.53.2.4  Pendrin (Pendred) syndrome (hereditary deafness) anion transporter (Na+-independent). Anions transported: iodide (thyroid gland; apical membrane of follicular epithelium); bicarbonate (kidney; apical membrane of intercalated cells of the cortical collecting duct), chloride, formate, etc. Pendrin probably catalyzes uniport and anion/anion antiport (SLC26A4). It also regulates Na+ absorption by the epithelial Na+ channel (Wall and Pech, 2008)Animals Pendrin of Mus musculus
  Substrates: chloride, iodide, formate, hydrogencarbonate
  Protein: Slc26a4 (Q9R155) - Pendrin - Mus musculus (Mouse) - 13 TMS - Membrane / Multi-pass membrane protein
  PMIDs: 10449762
  Pfam: PF01740, PF00916

2.A.53.2.5  Prestin, the outer hair cell voltage-sensitive motor protein (voltage sensitivity depends on intracellular Cl- and HCO3- which may bind to prestin). Prestin transports anions including formate and oxalate; transport and voltage-sensing capabilities are independent functions of the same protein (Bai et al., 2009).
  Example: Prestin of Mus musculus [Animals]
  Substrates: oxalate(2-), formate
  Protein: Slc26a5 (Q99NH7) - Prestin - Mus musculus (Mouse) - 11 TMS - Cell membrane / Multi-pass membrane protein
  PMIDs: 14553901
  Pfam: PF01740, PF00916

2.A.53.2.6  Basolateral kidney cortical collecting duct and parietal cell chloride/sulfate/oxalate permease or channel, SLC26A7 [substrate preference: NO3- >> Cl- = Br- = I- > SO42- = Glucarate-] (minimal OH- and HCO3- transport; regulated by cytoplasmic pH) (Hwan et al., 2005). May function as a channel (Ohana et al., 2008).
  Example: Anion transporter of Homo sapiens SLC26A7 [Animals]
  Substrates: chloride, bromide, iodide, glucarate(2-), oxalate(2-), hydrogencarbonate, nitrate, sulfate, hydroxide
  Protein: SLC26A7 (Q8TE54) - Anion exchange transporter - Homo sapiens (Human) - 8 TMS - Recycling endosome membrane / Multi-pass membrane protein
  OMIM: 608479
  PMIDs: 11829495, 11834742, 15489334, 12736153, 15956810, 16524946, 17504921
  Pfam: PF01740, PF00916

2.A.53.2.7  The human Slc26a6 anion exchanger (transports sulfate, formate, oxalate, chloride and bicarbonate in antiport with any one of these anions) (Jiang et al., 2002). However, Cl- and HSO4- are transported slowly; Cl-/HCO3-, Cl-/OH- and Cl-:oxalate exchange reactions are electroneutral (Chernova et al., 2005). (The oxalate nephrolithiasis gene; Clark et al., 2008). Catalyzes 1Cl-/2HCO3- antiport (Shcheynikov et al., 2006).AnimalsSlc26a6 of Homo sapiens (Q9BXS9)
  Substrates: chloride, oxalate(2-), formate, hydrogencarbonate, sulfate, hydrogensulfate, hydroxide
  Protein: SLC26A6 (Q9BXS9) - Solute carrier family 26 member 6 - Homo sapiens (Human) - 11 TMS - Membrane / Multi-pass membrane protein
  OMIM: 610068
  PMIDs: 11247665, 15489334, 17081983, 16641997
  Pfam: PF01740, PF00916

2.A.53.2.8  The mouse Slc26a6 anion exchanger (same substrate specificity as its human orthologue (2.A.53.2.7)), but Cl- and HSO4- are transported rapidly. Moreover, although Cl-/HCO3- and Cl-/OH- exchange reactions are electroneutral, Cl-:oxalate exchange is electrogenic (Chernova et al., 2005). AnimalsSlc26a6 of Mus musculus (AAH28856)
  Substrates: chloride, oxalate(2-), formate, hydrogencarbonate, sulfate, hydrogensulfate, hydroxide
  Protein: Slc26a6 (Q8K142) - Solute carrier family 26 member 6 - Mus musculus (Mouse) - 11 TMS - Membrane / Multi-pass membrane protein
  PMIDs: 15489334
  Pfam: PF01740, PF00916

2.A.53.2.9  The electrogenic divalent anion: chloride exchanger (1:1 stoichiometry) (transports sulfate, chloride, and oxalate) (Schaechinger and Oliver, 2007)AnimalsPrestin homologue of Gallus gallus (A0FKN5)
  Substrates: chloride, oxalate(2-), sulfate
  Protein: SLC26A5 (A0FKN5) - Prestin - Gallus gallus (Chicken) - 10 TMS - Membrane / Multi-pass membrane protein
  Structures: 5EZB
  PMIDs: 17442754
  Pfam: PF01740, PF00916

2.A.53.2.10  The anion exchanger, channel and Na+-transporter, SLC26a9 (Chang et al. 2009).
  Example: SLC26a9 of Mus musculus (Q8BU91) [Animals]
  Substrates: sodium(1+), anion
  Protein: Slc26a9 (Q8BU91) - Solute carrier family 26 member 9 - Mus musculus (Mouse) - 11 TMS - Membrane / Multi-pass membrane protein
  Structures: 6RTC, 6RTF
  PMIDs: 16141072, 15800055, 17120765
  Pfam: PF01740, PF00916

2.A.53.2.11  Guinea pig Slc26a3 electroneutral Cl-/HCO3- exchanger (does not transport oxalate or sulfate). (Stewart et al., 2011).
  Example: Slc26a3 of Cavia porcellus (G3C7W5) [Eukaryota, Metazoa]
  Substrates: chloride, hydrogencarbonate
  Protein: Slc26a3 (G3C7W5) - Solute carrier family 26 member 3 - Cavia porcellus (Guinea pig) - 12 TMS
  PMIDs: 21593449
  Pfam: PF01740, PF00916

2.A.53.2.12  Slc26a6 Cl-/oxalate, sulfate or bicarbonate exchanger (Stewart et al., 2011).
  Example: Slc26a6 of Cavia porcellus (G3C7W4) [Eukaryota, Metazoa]
  Substrates: chloride, oxalate(2-), hydrogencarbonate
  Protein: Slc26a6 (G3C7W4) - Solute carrier family 26 member 6 - Cavia porcellus (Guinea pig) - 11 TMS
  PMIDs: 21593449
  Pfam: PF01740, PF00916

2.A.53.2.13  solute carrier family 26, member 10
  Example: SLC26A10 of Homo sapiens [Eukaryota, Metazoa]
  Protein: SLC26A10P (Q8NG04) - Putative solute carrier family 26 member 10P - Homo sapiens (Human) - 10 TMS - Membrane / Multi-pass membrane protein
  PMIDs: 11087667, 16541075, 14702039, 12759755, 16959974
  Pfam: PF01740, PF00916

2.A.53.2.14  solute carrier family 26, member 8
  Example: SLC26A8 of Homo sapiens [Eukaryota, Metazoa]
  Substrates: chloride, sulfate, oxalic acid
  Protein: SLC26A8 (Q96RN1) - Testis anion transporter 1 - Homo sapiens (Human) - 13 TMS - Membrane / Multi-pass membrane protein
  PMIDs: 11278976, 11834742, 14574404, 15489334, 14702039, 15579655, 17517695
  Pfam: PF01740, PF00916

2.A.53.2.15  Solute carrier family 26 member 9 (Anion transporter/exchanger protein 9). May play a role in chronic inflammatory airway diseases (Sala-Rabanal et al. 2015Sala-Rabanal et al. 2015).
  Example: SLC26A9 of Homo sapiens [Eukaryota, Metazoa]
  Substrates: anion
  Protein: SLC26A9 (Q7LBE3) - Solute carrier family 26 member 9 - Homo sapiens (Human) - 11 TMS - Membrane / Multi-pass membrane protein
  Structures: 7CH1
  PMIDs: 11834742, 16710414, 15489334, 15800055
  Pfam: PF01740, PF00916

2.A.53.2.16  Sulfate anion transporter 1 (SAT-1 or SAT1) (Solute carrier family 26 member 1); anion exchanger. Transports chloride, sulfate, bicarbonate and oxalate (Regeer et al. 2003; Lee et al. 2003). The mouse and rat orthologues have the same specificities and functions. Loss in mice is associated with hyperoxalurea and calcium oxalate kidney stones, and specific mutations when heterozygous in humans cause urolithiasis (Dawson et al. 2013). When homozygous, they can cause severe nephrocalcinosis.
  Example: SLC26A1 of Homo sapiens [Eukaryota, Metazoa]
  Substrates: chloride, oxalate(2-), hydrogencarbonate, sulfate
  Protein: SLC26A1 (Q9H2B4) - Sulfate anion transporter 1 - Homo sapiens (Human) - 8 TMS - Membrane / Multi-pass membrane protein
  PMIDs: 11087667, 12713736, 14702039, 15815621, 15489334
  Pfam: PF01740, PF00916

2.A.53.2.17  Pendrin (Sodium-independent chloride/iodide/bicarbonate transporter) (Solute carrier family 26 member 4, Slc26a4). Involved in ion homeostasis of the endolymph of the inner ear. Missense mutations cause sensorineuronal hearing loss, but salicylate (aspirin) restored transport function by allowing transport from cytosolic sites to the plasma membrane (Ishihara et al. 2010). May also transport cyanate and thiocyanate (Pedemonte et al. 2007). May play a role in chronic inflammatory airway diseases (Sala-Rabanal et al. 2015). SLC26A4 functional expression may reduce or prevent fluctuation of hearing (Nishio et al. 2016).
  Example: SLC26A4 of Homo sapiens [Eukaryota, Metazoa]
  Substrates: chloride, iodide, anion, oxalate(2-), hydrogencarbonate, cyanate, thiocyanate, base
  Protein: SLC26A4 (O43511) - Pendrin - Homo sapiens (Human) - 13 TMS - Membrane / Multi-pass membrane protein
  PMIDs: 9398842, 12853948, 10192399, 9618166, 9618167, 9500541, 10190331, 10602116, 10718825, 10878664, 10700480, 11375792, 11317356, 11748854, 12112665, 11932316, 11919333, 12974744, 14508505, 12788906, 12676893, 14679580, 15355436, 15531480, 15689455, 16684826, 17146393, 19204907, 20597900, 20108392
  Pfam: PF01740, PF00916

2.A.53.2.18  Chloride anion exchanger (Down-regulated in adenoma) (Protein DRA) (Solute carrier family 26 member 3). The intracellular pH regulates ion exchange (Hayashi et al. 2009). Reduced functional expression of NHE3, and DRA contribute to Cl- and Na+ stool loss in microvillus inclusion disease (MVID) diarrhea (Kravtsov et al. 2016).
  Example: SLC26A3 of Homo sapiens [Eukaryota, Metazoa]
  Substrates: chloride
  Protein: SLC26A3 (P40879) - Chloride anion exchanger - Homo sapiens (Human) - 12 TMS - Membrane / Multi-pass membrane protein
  PMIDs: 7683425, 15489334, 8140616, 15766278, 17525332, 8896562, 9718329, 9554749, 11524734, 19861545, 21394828, 21150650
  Pfam: PF01740, PF00916

2.A.53.2.19  Prestin (Solute carrier family 26 member 5). The motor protein responsible for the somatic electromotility of cochlear outer hair cells; essential for normal hearing sensitivity and frequency selectivity of mammals. Prestin transports a wide variety of monovalent and divalent anions. Many SulP transporters in humans are involved in genetic diseases.They have C-terminal hydrophilic STAS domains that are essential for plasma membrane targeting and protein function. The crystal structure of this STAS domain has been solved at 1.57 A resolution (Pasqualetto et al. 2010). It senses voltage and binds anions for induction of conformational changes (He et al. 2013). Prestin's 7+7 inverted repeat architecture suggests a central cavity as the substrate-binding site located midway within the anion permeation pathway. Anion binding to this site controls the electromotile activity of prestin (Gorbunov et al. 2014).
  Example: Prestin (SLC26A5) of Homo sapiens [Eukaryota, Metazoa]
  Substrates: chloride, anion, salicylate, sulfate
  Protein: SLC26A5 (P58743) - Prestin - Homo sapiens (Human) - 11 TMS - Cell membrane / Multi-pass membrane protein
  PMIDs: 12719379, 12853948, 15489334
  Pfam: PF01740, PF00916

2.A.53.2.20  Eukaryota
  Example: Sulp-3 of Caenorhabditis elegans [Metazoa]
  Substrates: sulfate
  Protein: sulp-3 (Q94225) - Sulfate permease family protein 3 - Caenorhabditis elegans - 11 TMS - Membrane / Multi-pass membrane protein
  PMIDs: 15814591, 9851916
  Pfam: PF01740, PF00916

2.A.53.3.1  Sulfate permease Bacteria Sulfate permease of Yersinia enterocolitica
  Substrates: sulfate
  Protein: O07488 - Sulfate permease - Yersinia enterocolitica - 13 TMS - Membrane / Multi-pass membrane protein
  PMIDs: 9704108
  Pfam: PF01740, PF00916

2.A.53.3.2  Bicarbonate:Na+ symporter, BicA (Price et al., 2004). The protein probably has 14 TMSs in a 7 + 7 arrangement (Price and Howitt 2014).
  Example: BicA of Synechococcus WH8102 (Q7U617) [Bacteria, Cyanobacteria]
  Substrates: sodium(1+), hydrogencarbonate
  Protein: Q7U617 - BicA - Synechococcus sp. (strain WH8102) - 12 TMS - Cell membrane / Multi-pass membrane protein
  PMIDs: 12917641
  Pfam: PF01740, PF00916

2.A.53.3.3  12 TMS Na+:bicarbonate symporter, BicA (Price et al., 2004; Shelden et al., 2010) (low affinity but high efficiency).
  Example: BicA of Synechococcus sp. PCC7002 (Q14SY0) [Bacteria, Cyanobacteria]
  Substrates: sodium(1+), hydrogencarbonate
  Protein: bicA (Q14SY0) - Bicarbonate transporter BicA - Picosynechococcus sp. (strain ATCC 27264 / PCC 7002 / PR-6) (Agmenellum quadruplicatum) - 12 TMS - Cell membrane / Multi-pass membrane protein
  PMIDs: 15596724
  Pfam: PF01740, PF00916

2.A.53.3.4  SulP homologue with fused C-terminal STAS/Rhodanese domains [Rhodanese is a sulfate:cyanide sulfotransferase.]
  Example: SulP homologue from Chloroflexus auranticus (B9LBX9) [Bacteria, Chloroflexi]
  Substrates: sulfate, cyanide

2.A.53.3.5  SulP homologue with fused C-terminal STAS/CAP-ED domains (function unknown COG0659) (Felce and Saier, 2005)
  Example: SulP homologue of Methyloversatilis universalis (F5R8F2) [Bacteria, Proteobacteria]
  Substrates: sulfate
  Protein: F5R8F2 - Sulfate permease and related transporter - Methyloversatilis universalis FAM5 - 10 TMS
  Pfam: PF00027, PF01740, PF00916

2.A.53.3.6  Nitrate transporter with fused C-terminal STAS/CAP-ED domain, LtnT (Maeda et al., 2006)
  Example: LtnT of Synechococcus elongatus (Q5N2Y3) [Bacteria, Cyanobacteria]
  Substrates: nitrate
  Protein: Q5N2Y3 - Putative sulfate transporter - Synechococcus sp. (strain ATCC 27144 / PCC 6301 / SAUG 1402/1) (Anacystis nidulans) - 13 TMS - Membrane / Multi-pass membrane protein
  PMIDs: 17211581
  Pfam: PF00027, PF01740, PF00916

2.A.53.3.7  SulP homologue with fused C-terminal STAS-CAP-ED domain (function unknown) (Felce and Saier, 2005)
  Example: SulP homologue of Schizosaccharomyces pombe (Q09764) [Eukaryota, Fungi]
  Substrates: sulfate
  Protein: vsb1 (Q09764) - Vacuolar basic amino acid transporter vsb1 - Schizosaccharomyces pombe (strain 972 / ATCC 24843) (Fission yeast) - 12 TMS - Membrane / Multi-pass membrane protein
  PMIDs: 11859360
  Pfam: PF00027, PF01740, PF00916

2.A.53.3.8  SulP homologue with fused C-terminal carbonic anhydrase domain, probable bicarbonate uptake transporter (Felce and Saier, 2005)
  Example: SulP homologue of Leptospira interrogans (Q8F8H7) [Bacteria, Spirochaetes]
  Substrates: hydrogencarbonate, sulfate
  Protein: Q8F8H7 - Sulp homolog aka Carbonic anhydrase (EC 4.2.1.1) - Leptospira interrogans - 10 TMS - Membrane / Multi-pass membrane protein
  PMIDs: 12712204
  Pfam: PF00484, PF00916

2.A.53.3.9  SulP homologue. The low resolution structure is available (Compton et al., 2011).
  Example: SulP homologue of Yersinia enterocolitica (A1JRS3) [Bacteria, Proteobacteria]
  Substrates: sulfate
  Protein: A1JRS3 - Putative uncharacterized protein - Yersinia enterocolitica serotype O:8 / biotype 1B (strain 8081) - 11 TMS
  PMIDs: 17173484
  Pfam: PF01740, PF00916

2.A.53.3.10  Uncharacterized vacuolar membrane protein YGR125W
  Example: YGR125W of Saccharomyces cerevisiae [Eukaryota, Fungi]
  Substrates: L-lysine, ornithine, arginine, histidine
  Protein: VSB1 (P53273) - Vacuolar basic amino acid transporter VSB1 - Saccharomyces cerevisiae (strain ATCC 204508 / S288c) (Baker's yeast) - 10 TMS - Vacuole membrane / Multi-pass membrane protein
  PMIDs: 9046098, 9169869, 14562095, 14562106, 15665377, 16847258, 17330950, 17563356, 18407956
  Pfam: PF00027, PF01740, PF00916

2.A.53.3.11  Bicarbonate transporter, DauA (YchM). Also transports dicarboxylic acids including fumarate, aspartate and succinate, and is therefore designated the dicarboxylic acid uptake system A (DauA) (Karinou et al. 2013) It is the only succinate uptake porter at acidic pHs. The STAS domain forms a complex with the acyl carrier protein, ACP and malonyl-ACP, and the complex has been determined by x-ray crystallography (PDB# 3NY7). This complex links bicarbonate and dicarboxylate transport in some way with fatty acid biosynthesis (Moraes and Reithmeier 2012).
  Example: DauA or YchM of E. coli [Bacteria, Proteobacteria]
  Substrates: succinate(2-), fumarate(2-), aspartate(2-), hydrogencarbonate
  Protein: dauA (P0AFR2) - C4-dicarboxylic acid transporter DauA - Escherichia coli (strain K12) - 10 TMS - Cell inner membrane / Multi-pass membrane protein
  Structures: 3NY7

2.A.53.3.12  A bicarbonate transporter fused to a carbonic anhydrase, Rv3273 (Moraes and Reithmeier 2012).
  Example: Rv3273 of Mycobacterium tuberculosis [Bacteria, Actinobacteria]
  Substrates: hydrogencarbonate
  Protein: Rv3273 (P96878) - PROBABLE TRANSMEMBRANE CARBONIC ANHYDRASE (CARBONATE DEHYDRATASE) (CARBONIC DEHYDRATASE) - Mycobacterium tuberculosis - 11 TMS

2.A.53.3.13  Fumarate (Na+-independent anion) transporter, SLC26dg of 499 aas and 14 TMSs. It has an N-terminal Sulfate-tra-GLY domain with a glycine motif of unknown function and a C-terminal STAS (sulfate transporter and antisigma factor antagonist) domain. The membrane-inserted domain consists of two intertwined inverted repeats of seven transmembrane segments, each resembling the fold of the (unrelated?) transporter, UraA. The structure shows an inward-facing, ligand-free conformation with a potential substrate-binding site at the interface between two helix termini in the center of the membrane (Geertsma et al. 2015). This structure defines the common framework for the diverse functional behavior of the SLC26 family.
  Example: SLC26dg of Deinococcus genothermalis [Bacteria, Deinococcus-Thermus]
  Substrates: fumarate(2-)
  Protein: Q1J2S8 - Sulphate transporter - Deinococcus geothermalis (strain DSM 11300) - 11 TMS
  Structures: 5DA0, 5IOF

2.A.53.3.14  Bicarbonate:Na+ symporter of 564 aas and 11 putative TMSs. Crystal structures of the transmembrane domain (BicA(TM)) and the cytoplasmic STAS domain (BicA(STAS)) of BicA were solved (Wang et al. 2019). BicA(TM) was captured in an inward-facing HCO3--bound conformation with a '7+7' fold monomer. HCO3- bound to a cytoplasm-facing hydrophilic pocket within the membrane. BicA(STAS) is a compact homodimer, required for the dimerization of BicA. The dimeric structure of BicA was further analysed using cryo-electron microscopy and physiological analysis of the full-length BicA, and may represent the physiological unit of SLC26-family transporters. Comparing the BicA(TM) structure with the outward-facing transmembrane domain structures of other bicarbonate transporters suggested an elevator transport mechanism that is applicable to the SLC26/4 family of sodium-dependent bicarbonate transporters (Wang et al. 2019).
  Example: Bacteria Cyanobacteriota BicA of Synechocystis sp. PCC6803
  Substrates: hydrogencarbonate
  Protein: BAM53892.1 - bicarbonate transporter - Synechocystis sp. PCC 6803 - 11 TMS

2.A.53.3.15  Inorganic anion antiporter, SulP, of 11 or 12 TMSs in a possibly 6 or 7 TMS bundle followed by a 5 or 6 TMS bundle.
  Example: Eukaryota Apicomplexa SulP of Plasmodium falciparum
  Substrates: inorganic anion
  Protein: SulP (Q8IKC7) - Inorganic anion exchanger, inorganic anion antiporter - Plasmodium falciparum (isolate 3D7) - 10 TMS

2.A.53.3.16  Monascus transporter CtnG of 585 aas and 1 + 3 - 5 TMSs at the N-terminus of the protein. It may be involved in yellow pigment export (Huang et al. 2023).
  Example: Eukaryota Fungi, Ascomycota CtnG of Monascus species
  Protein: ACA34723.1 - CtnG - Monascus aurantiacus - 3 TMS

2.A.53.4.1  Sulfate transporter Bacteria Sulfate transporter of Synechocystis sp.
  Substrates: sulfate
  Protein: P72770 - SLR1776 - Synechocystis sp - 13 TMS - Membrane / Multi-pass membrane protein
  PMIDs: 8905231
  Pfam: PF01740, PF00916

2.A.53.4.2  Sulfate transporter, Rv1739c (Zolotarev et al. 2008). Its STAS domain binds guanine nucleotides as shown by x-ray chrystalography (PDB# 2KLN; Sharma et al. 2011; Sharma et al. 2012). Sulfate uptake by Rv1739c requires CysA and its associated sulfate permease activity, and suggest that Rv1739c may be a CysTWA-dependent sulfate transport protein (Sharma et al. 2012). Sulfate uptake by Rv1739c requires CysA and its associated sulfate permease activity, and suggest that Rv1739c may be a CysTWA-dependent sulfate transport protein (Zolotarev et al. 2008).
  Example: Rv1739c of Mycobacterium tuberculosis [Bacteria, Actinobacteria]
  Substrates: sulfate
  Protein: MT1781 (P71997) - Probable sulfate transporter MT1781 - Mycobacterium tuberculosis (strain CDC 1551 / Oshkosh) - 11 TMS - Cell membrane / Multi-pass membrane protein

2.A.53.4.3  SulP homologue with fused C-terminal STAS/Rhodanese domains [Rhodanese is a sulfate:cyanide sulfotransferase.]
  Example: Bacteria Chloroflexota SulP homologue from Chloroflexus auranticus (B9LBX9)
  Protein: B9LBX9 - Sulphate transporter - Chloroflexus aurantiacus (strain ATCC 29364 / DSM 637 / Y-400-fl) - 11 TMS - Membrane / Multi-pass membrane protein
  Pfam: PF00581, PF01740, PF00916

2.A.53.5.1  Bicarbonate:Na+ symporter, BicA (Price et al., 2004)BacteriaBicA of Synechococcus WH8102 (CAE08039)
  Substrates: molybdate
  Protein: MOT1 (Q9SL95) - Molybdate transporter 1 - Arabidopsis thaliana (Mouse-ear cress) - 11 TMS
  PMIDs: 10617197

2.A.53.5.2  12 TMS Na+:bicarbonate symporter, BicA (Price et al., 2004; Shelden et al., 2010) (low affinity but high efficiency).
  Example: BicA of Synechococcus sp. PCC7002 (Q14SY0) [Cyanobacteria]
  Substrates: molybdate
  Protein: MOT1 (A6YCJ2) - Molybdate transporter 1 - Chlamydomonas reinhardtii (Chlamydomonas smithii) - 9 TMS - Membrane / Multi-pass membrane protein
  PMIDs: 18077439, 17932292

2.A.53.5.3  Molybdate transporter 2, MOT2, of 464 aas and 10 TMSs. It is required for vacuolar molybdate export during senescence. An N-terminal di-leucine motif is critical for correct subcellular localisation of MOT2, and its activity is required for accumulation of molybdate in Arabidopsis seeds. It is involved in inter-organ translocation (Gasber et al. 2011).
  Example: Eukaryota Viridiplantae, Streptophyta MOT2 of Arabidopsis thaliana
  Substrates: molybdate
  Protein: MOT2 (Q0WP36) - Molybdate transporter 2 - Arabidopsis thaliana (Mouse-ear cress) - 10 TMS - Vacuole membrane / Multi-pass membrane protein

2.A.53.6.1  SulP homologue with fused C-terminal STAS/CAP-ED domains (function unknown COG0659) (Felce and Saier, 2005)
  Example: COG0659 of Magnetospirillum magnetotacticum (ZP_00208194) Most simmilar to Q2W1U1 [Bacteria]

2.A.53.7.1  SulP homologue with fused C-terminal STAS-CAP-ED domain (function unknown) (Felce and Saier, 2005)
  Example: SulP homologue of Schizosaccharomyces pombe (NP_592941) [Bacteria]

2.A.53.8.1  SulP homologue with fused C-terminal carbonic anhydrase domain, probable bicarbonate uptake transporter (Felce and Saier, 2005)
  Example: SulP homologue of Leptospira interrogans (NP_710760) [Bacteria]

2.A.53.9.1  SulP homologue with fused C-terminal STAS/Rhodanese domains [Rhodanese is a sulfate:cyanide sulfotransferase.]
  Example: SulP homologue from Chloroflexus auranticus (B9LBX9) [Bacteria]

2.A.53.9.2  Putative anion (fatty acid) uptake transporter, YchM
  Example: YchM of E.coli (P0AFR2) [Bacteria]

2.A.53.10.1  Nitrate transporter with fused C-terminal STAS/CAP-ED domain, LtnT (Maeda et al., 2006)BacteriaLtnT of Synechococcus elongatus (BAD79337)

2.A.53.11.1  Molybdenum uptake transporter, Mot1 (Tomatsu et al., 2007)PlantsMot1 of Arabidopsis thaliana (Q9SL95)